Hormone crosstalk in directing biotrophic, hemibiotrophic, and necrotrophic interactions
Directing Trophic Divergence in Plant-Pathogen Interactions: Antagonistic Phytohormones With NO Doubt?. Shuanglong Huang, et al. Front Plant Sci. 2020;11:600063. PMC7744310, F1

Hormone crosstalk in directing biotrophic, hemibiotrophic, and necrotrophic interactions. During trophic divergence, SA orchestrates both biotrophic and hemibiotrophic interactions, while JA/ET orchestrates both necrotrophic and hemibiotrophic interactions. By interacting with SA, JA/ET, and other hormones, auxin, CK, ABA, GA, BR, and SL as well as their important biosynthesis, transport and response genes, receptors, regulatory components, and transcription factors are all involved in directing trophic divergence, and their crosstalk are widely diversified across these three trophic interactions. Red upward triangle arrows are used to indicate positive regulators for host immunity, and blue downward triangle arrows for negative regulators for host immunity in each specific trophic interaction. Black triangle arrows are denoted for positive regulations in the pathway, while black round arrows for negative regulations in the pathway. Question marks designate potential regulations that require further investigations. Trophic divergence by different hormones are separated by horizontal dotted lines, while different regulatory modules within a trophic interaction are separated by vertical dotted lines.

Text mining of the figure suggests these Homo sapiens genes: PIN1, NPR1, IFITM5
